Golgi transport complex
Organism: Saccharomyces cerevisiae S288C
Source: CYC2008 curated catalogue

Subunits:
1. COG1
2. COG2
3. COG3
4. COG4
5. COG5
6. COG6
7. COG7
8. COG8

Method: Affinity Capture-MS
References: PMID 11703943